Automatic matches of the figure's words to Homo sapiens gene names (unchecked): TP53, ATM

Caption: Figure 1. The consequences of loss of chromosome end protection by telomeres. Depicted are the main consequences of loss of TRF2 shelterin activity, namely activation of the ATM-kinase pathway, which leads to p53-dependent senescence or cell death, to degradation of the telomeric single-strand G-overhang and to NHEJ-dependent formation of telomere fusions. Through the generation of unstable dicentric chromosomes these fusions can initiate breakage-fusion-bridge cycles and genomic instability in cells that escape cell cycle arrest or apoptosis. The induction of growth arrest or apoptosis by dysfunctional telomeres is regarded as an important tumor suppressor pathway by restricting the outgrowth of potentially cancerous cells. On the contrary, the repair activities acting at dysfunctional telomeres and consequential genomic instability can facilitate the development of cancer if cells with fused telomeres are allowed to continue through the cell cycle (e.g., due to loss of p53-activity). Not depicted here is activation of the p16Ink4a/Rb pathway, which in human (but not mouse) cells contributes to telomere damage-induced senescence.,
Paper: Fusing telomeres with RNF8. Jacqueline J.L. Jacobs. Nucleus. 2012 Mar 1;3(2):143-149. PMC3383569, F1
Pathway figure: Fusing telomeres with RNF8
